Pathway figure: SMAD4 is a predictive marker for 5-fluorouracil-based chemotherapy in patients with colorectal cancer.
Paper: SMAD4 is a predictive marker for 5-fluorouracil-based chemotherapy in patients with colorectal cancer. J-L Boulay, et al. Br J Cancer. 2002 Sep 9;87(6):630-634. PMC2364238, F1
Text mining of the figure suggests these Homo sapiens genes: CP, SMAD3, SMAD2, SMAD7, SMAD6, SMAD4, TF

Caption: SMADS in the TGFβ/BMP signalling pathway: (i) receptor-activated (ra)-SMADs SMAD2 or SMAD3 are serine-phosporylated upon TGFβ-receptor interaction, whereas SMAD1, SMAD5 or SMAD8 phosphorylation is exclusively induced by BMPs; (ii) SMAD4, the common and unique co-SMAD signalling mediator to all TGFβ/BMP cytokines, heteropolymerises with activated ra-SMADs and migrates to the nucleus where it associates with tissue specific transcription factors (TF); (iii) anti-SMADs produced upon cytokine induction (SMAD7 for TGFβ and SMAD6 for BMPs) block ra-SMAD serine phosphorylation. This inducible negative feedback loop provides a transient response to cytokine activation (see ). Extracytoplasmic (EC), cytoplasmic (CP) and nuclear (N) compartments are indicated.
